Type: protein
Organism: Homo sapiens

Curated causal relations that act on it:
- ATR (Serine/threonine-protein kinase ATR) up-regulates the activity of [this protein] by phosphorylation at Ser646 (ETWSLPLsQNSASEL), Ser656 (SASELPAsQPQPFSA).
  Evidence (PMID 11687627; Homo sapiens, HeLa cell): Here we demonstrate that atr but not atm phosphorylates the human [this protein] (hrad17) checkpoint protein on ser(635) and ser(645) in vitro.The rfc-related checkpoint protein [this protein], a phosphorylation substrate of atr, is critical for atr-mediated checkpoint signaling and cell survival.
- ATM (Serine-protein kinase ATM) acts, with unknown effect, on [this protein] by phosphorylation at Ser646 (ETWSLPLsQNSASEL), Ser656 (SASELPAsQPQPFSA).
  Evidence (PMID 10608806; Homo sapiens): We determined a general phosphorylation consensus sequence for atm and identified putative in vitro targets by using glutathione s-transferase peptides as substrates. Putative atm in vitro targets include p95/nibrin, mre11, brca1, [this protein], pts, wrn, and atm (s440) itself.

Regulated entity: RAD17
Identifier: O75943
Protein name: Cell cycle checkpoint protein RAD17